# UDP-glucose:flavanone 7-O-beta-D-glucosyltransferase
KEGG reaction R07333

[Equation]
UDP-glucose + Flavanone <=> UDP + Flavanone 7-O-beta-D-glucoside

[Compounds]
  UDP (C00015, C9H14N2O12P2)
  UDP-glucose (C00029, C15H24N2O17P2)
  Flavanone (C00766, C15H12O2)
  Flavanone 7-O-beta-D-glucoside (C04007, C21H22O8)

[Substrate-product pairs]
  UDP / UDP-glucose (RC00005)

[Enzymes]
  flavanone 7-O-beta-glucosyltransferase (EC 2.4.1.185)
